SynGO synapse annotation of CALY
GO-CAM causal activity model. Organism: Macaca mulatta.
Rationale: Fig.2: "Ultrastructural localization of calcyon in the macaque prefrontal cortex" - "vesicular intracellular organelles indicative of the endocytic and/or recycling machinery (28, 29) were labeled in extrasynaptic and intracellular regions of spines (Fig. 2B), dendrites (Fig. 2D), and axon terminals (Fig. 2C).The association of calcyon immunoreactivity to the intracellular side of the plasma membrane (Fig. 2, B-D) and the absence of labeling of the multivesicular bodies (MVB; Fig. 2, B and D) and of the synaptic membrane specialization of axon terminals and dendrites (Fig. 2, B-D) further support the observation that calcyon specifically localizes to intracellular endocytic pathways within neurons of the primate prefrontal cortex. Collectively, the above EM data highlight the potential for calcyon to regulate clathrin-mediated vesicle trafficking in neurons at several points along the endocytic and late secretory pathways (30).". Experimental description: - "Electron Microscopy-Animals used for immunohistochemistry were housed and treated according to federal and institutional guidelines. Two adult rhesus monkeys (Macaca mulatta) were transcardially..."
Gene products: CALY

Annotated activities:
1. activity of CALY [electron microscopy, immunodetection assay: PMID 16595675]
   occurs in: presynapse (part of neocortex) [PMID 16595675]